Phenobarbital (part 2 of 7)
Mus musculus, Comparative Toxicogenomics Database, MeSH D010634

- Hsd17b4, Oplah, Serpina3k, Steap4 (PMID 19850644)
- Bcl2, Foxm1, Gadd45b (PMID 31170421)
- Pon1, Pon2, Pon3 (PMID 22653878)
- Adcy6, Ube2b (PMID 21335049)
- Cdh1, Muc1 (PMID 33398415)
- Cela1, Fmo3 (PMID 30629241)
- Aldh8a1 (PMID 17998271)
- Axin2 (PMID 27693619)
- Cyp1a1 (PMID 19760798)
- Cyp2b19 (PMID 14570766)
- Cyp2e1 (PMID 30503582)
- Cyp4a14 (PMID 17627975)
- Cyp7a1 (PMID 15629111)
- Mir122 (PMID 22815988)
- Slco1a1 (PMID 15919853)

Phenobarbital results in increased expression of protein:
- Aldh1a1, Ces1d, Ces2a, Cyp2a12, Cyp2c29, Cyp2c50, Cyp2c54, Cyp2c55, Fmo5, Gsta1, Gstm1, Gstm2, Gstm3, Mup10, Pon1, Ugdh, Ugt2b34 (PMID 28541575)
- Cbr1, Cyp2c37, Dars1, Ddx21, Hsp90aa1, Htatip2, Nif3l1, Prep, Prune1, Slc10a1, Slco2b1, Ttll12, Ttpa (PMID 35881160)
- Abcc2, Abcc3, Abcc4, Cyp3a11, Slco1a4, Sult2a1, Ugt1a1 (PMID 15986414)
- Cyp1a2, Cyp2b10 (PMID 10064569)
- Ahr (PMID 17505019)
- Bcl2 (PMID 10426811)
- Ces1c (PMID 22513142)
- Cyp1a1 (PMID 18692084)
- Cyp2c29 (PMID 12051692)
- Glul (PMID 12384525)
- Kcnk1 (PMID 23291559)
- Lratd1 (PMID 21424122)
- Mki67 (PMID 34813904)
- Por (PMID 23091169)
- Srxn1 (PMID 27358234)

Phenobarbital results in decreased expression of protein:
- Abcc3, Acaa2, Acsf2, Adh1, Ak4, Akr1c6, Aldh1a1, Aldh1b1, Aldh1l1, Aldh7a1, Alms1, Bdh1, Capn2, Ces2f, Cyp2a22, Cyp2b9, Cyp2e1, Dlst, Eef1d, Ephx1, Eprs1, Fam162a, Gcdh, Gldc, Gpx1, Grb14, Hmgcs2, Hsd17b12, Itga1, Kynu, Naxe, Ndrg2, Ndufs5, Necap2, Ogdh, P4hb, Palmd, Pipox, Ppa1, Prkcsh, Retsat, Sec16a, Tomm70a, Tpmt, Ugt1a6b, Ugt2b34, Upb1 (PMID 35881160)
- Ephx2, Maob (PMID 28541575)
- Bax (PMID 10426811)

Phenobarbital affects the methylation of gene:
- Abtb3, Adamts17, Anxa2, Bcat2, Ccr4, Chn2, Clstn2, Dpp10, Efnb2, Flcn, Gadl1, Herc3, Large1, Lingo2, Prickle2, Ptpro, Six3, Srms, Tcf4, Tmem132d, Tnk2, Trio, Ttll9, Uqcr11, Wdr17, Wscd1, Zbtb8os, Zscan22 (PMID 19233941)

Phenobarbital results in decreased methylation of gene:
- Abl1, Anxa4, Ccdc134, Crabp1, Ddx54, Exosc2, Higd2a, Nop16, Nudcd3, Pdrg1, Prkce, Slc11a2, Slc38a9, Spata21 (PMID 19233941)

Phenobarbital results in increased activity of protein:
- Cyp1a2 (PMID 10064569)
- Cyp2a5 (PMID 11038160)
- CYP2B1 (PMID 7697745)
- Cyp2b10 (PMID 16542693)
- Cyp3a11 (PMID 20403969)
- Ephx1 (PMID 3621371)
- Gpt (PMID 34813904)
- Nfe2l2 (PMID 30114225)
- Nnmt (PMID 18442974)
- Nr1i3 (PMID 14742670)
- Por (PMID 12051692)

Phenobarbital results in decreased activity of protein:
- Ahr, Ppara (PMID 30203046)
- Ache (PMID 4041913)
- Glul (PMID 10323596)
- Nr1i3 (PMID 23899473)
- Stat5b (PMID 30114225)

Phenobarbital results in decreased methylation of promoter:
- Abl1, Nudcd3, Slc11a2 (PMID 19482888)

Phenobarbital results in increased methylation of promoter:
- Anxa2, Bcat2, Srms (PMID 19482888)

Phenobarbital affects the expression of protein:
- Aldh1a7, Pgm1 (PMID 35881160)

Phenobarbital affects the methylation of promoter:
- Ddx54, Prickle2 (PMID 19482888)

Phenobarbital results in increased expression of protein alternative form:
- Ctnnb1 (PMID 31836555)

Phenobarbital results in increased mutagenesis of exon:
- Ctnnb1 (PMID 31836555)

Phenobarbital results in increased mutagenesis of gene:
- Ctnnb1 (PMID 12384525)

Phenobarbital results in increased mutagenesis of protein:
- Ctnnb1 (PMID 11753661)

Phenobarbital results in decreased mutagenesis of protein:
- Hras (PMID 11753661)

Phenobarbital results in increased localization of protein:
- Med1 (PMID 16109766)

Phenobarbital affects the localization of protein:
- Nr1i3 (PMID 17962186)

Phenobarbital results in decreased activity of protein alternative form:
- Nr1i3 (PMID 23899473)

Phenobarbital results in increased activity of protein alternative form:
- Nr1i3 (PMID 23899473)

Phenobarbital results in increased phosphorylation of protein:
- Prkaa1 (PMID 22815988)

Phenobarbital results in increased expression of mRNA alternative form:
- Rtl1 (PMID 28541575)

Phenobarbital results in increased methylation of gene:
- Yif1a (PMID 19233941)

Interactions in context:
- NR1I3 protein affects the reaction [Phenobarbital results in decreased expression of AADAT mRNA] (PMID 19482888)
- [Diethylnitrosamine co-treated with Phenobarbital] results in increased expression of ABCB1A mRNA (PMID 24535843)
- NR1I3 protein affects the reaction [Phenobarbital results in increased expression of ABCB1A mRNA] (PMID 19482888)
- ABCB6 gene mutant form results in increased susceptibility to Phenobarbital (PMID 25623066)
- NR1I3 protein promotes the reaction [Phenobarbital results in increased expression of ABCC3 mRNA] (PMID 19850644)
- [Diethylnitrosamine co-treated with Phenobarbital] results in increased expression of ABCC4 mRNA (PMID 24535843)
- [Methionine co-treated with Choline co-treated with Folic Acid co-treated with Betaine co-treated with Vitamin B 12 co-treated with Zinc co-treated with Phenobarbital] results in increased expression of ABCC4 mRNA (PMID 33549593)
- NR1I3 protein affects the reaction [Phenobarbital results in increased expression of ABCC4 mRNA] (PMID 19482888)
- NR1I3 protein affects the reaction [Phenobarbital results in decreased expression of ABCC6 mRNA] (PMID 19482888)
- NR1I3 protein affects the reaction [Phenobarbital results in increased expression of ABCD1 mRNA] (PMID 19482888)
- NR1I3 protein affects the reaction [Phenobarbital results in increased expression of ABHD1 mRNA] (PMID 19482888)
- [Diethylnitrosamine co-treated with Phenobarbital] results in increased expression of ABHD12 mRNA (PMID 24535843)
- NR1I3 protein affects the reaction [Phenobarbital results in increased expression of ABHD12 mRNA] (PMID 19482888)
- NR1I3 protein affects the reaction [Phenobarbital results in increased expression of ABHD2 mRNA] (PMID 19482888)
- NR1I3 protein affects the reaction [Phenobarbital results in increased expression of ABHD4 mRNA] (PMID 19482888)
- [Diethylnitrosamine co-treated with Phenobarbital] results in decreased expression of ABI3BP mRNA (PMID 24535843)
- NR1I3 protein affects the reaction [Phenobarbital results in increased expression of ACAD12 mRNA] (PMID 19482888)
- NR1I3 protein affects the reaction [Phenobarbital results in decreased expression of ACAD8 mRNA] (PMID 19482888)
- NR1I3 protein affects the reaction [Phenobarbital results in decreased expression of ACAT1 mRNA] (PMID 19482888)
- NR1I3 protein affects the reaction [Phenobarbital results in increased expression of ACKR3 mRNA] (PMID 19482888)
- NR1I3 protein affects the reaction [Phenobarbital results in increased expression of ACOT10 mRNA] (PMID 19482888)
- NR1I3 protein affects the reaction [Phenobarbital results in increased expression of ACOT3 mRNA] (PMID 19482888)
- NR1I3 protein affects the reaction [Phenobarbital results in increased expression of ACOT4 mRNA] (PMID 19482888)
- [Diethylnitrosamine co-treated with Phenobarbital] results in increased expression of ACOT9 mRNA (PMID 24535843)
- NR1I3 protein affects the reaction [Phenobarbital results in increased expression of ACSL4 mRNA] (PMID 19482888)
- NR1I3 protein affects the reaction [Phenobarbital results in decreased expression of ADA mRNA] (PMID 19482888)
- [Diethylnitrosamine co-treated with Phenobarbital] results in decreased expression of ADAM23 mRNA (PMID 24535843)
- [Diethylnitrosamine co-treated with Phenobarbital] results in decreased expression of ADAMDEC1 mRNA (PMID 24535843)
- NR1I3 protein affects the reaction [Phenobarbital results in decreased expression of ADAMDEC1 mRNA] (PMID 19482888)
- [Diethylnitrosamine co-treated with Phenobarbital] results in increased expression of ADAMTSL4 mRNA (PMID 24535843)
- NR1I3 protein affects the reaction [Phenobarbital results in increased expression of ADCY6 mRNA] (PMID 19482888)
- NR1I3 protein affects the reaction [Phenobarbital results in decreased expression of ADGRE1 mRNA] (PMID 19482888)
- NR1I3 protein affects the reaction [Phenobarbital results in increased expression of ADGRE5 mRNA] (PMID 19482888)
- [Methionine co-treated with Choline co-treated with Folic Acid co-treated with Betaine co-treated with Vitamin B 12 co-treated with Zinc co-treated with Phenobarbital] results in increased expression of ADGRG2 mRNA (PMID 33549593)
- NR1I3 protein affects the reaction [Phenobarbital results in increased expression of ADGRG2 mRNA] (PMID 19482888)
- NR1I3 protein affects the reaction [Phenobarbital results in decreased expression of ADGRV1 mRNA] (PMID 19482888)
- NR1I3 protein affects the reaction [Phenobarbital results in increased expression of ADSS1 mRNA] (PMID 19482888)
- NR1I3 protein affects the reaction [Phenobarbital results in increased expression of ADSS2 mRNA] (PMID 19482888)
- NR1I3 protein affects the reaction [Phenobarbital results in decreased expression of AFMID mRNA] (PMID 19482888)
- [Diethylnitrosamine co-treated with Phenobarbital] results in increased expression of AFP mRNA (PMID 24535843)
- NR1I3 protein affects the reaction [Phenobarbital results in increased expression of AFP mRNA] (PMID 19482888)
- [Phenobarbital co-treated with Diethylnitrosamine] results in increased expression of AFP mRNA (PMID 33398415)
- [Phenobarbital co-treated with Pregnenolone Carbonitrile co-treated with Diethylnitrosamine] results in increased expression of AFP mRNA (PMID 33398415)
- NR1I3 protein affects the reaction [Phenobarbital results in increased expression of AGL mRNA] (PMID 19482888)
- [AGT protein co-treated with Phenobarbital] affects the degradation of ELN protein (PMID 34796763)
- [AGT protein co-treated with Phenobarbital] affects the expression of IL18 protein (PMID 34796763)
- [AGT protein co-treated with Phenobarbital] affects the expression of IL1B protein (PMID 34796763)
- [AGT protein co-treated with Phenobarbital] affects the expression of IL6 protein (PMID 34796763)
- [AGT protein co-treated with Phenobarbital] results in decreased expression of TNF protein (PMID 34796763)
- [AGT protein co-treated with Phenobarbital] results in increased expression of DAPK1 mRNA (PMID 34796763)
- [AGT protein co-treated with Phenobarbital] results in increased expression of DAPK1 protein (PMID 34796763)
- DAPK1 protein affects the reaction [[AGT protein co-treated with Phenobarbital] affects the degradation of ELN protein] (PMID 34796763)
- DAPK1 protein affects the reaction [[AGT protein co-treated with Phenobarbital] affects the expression of IL18 protein] (PMID 34796763)
- DAPK1 protein affects the reaction [[AGT protein co-treated with Phenobarbital] affects the expression of IL1B protein] (PMID 34796763)
- DAPK1 protein affects the reaction [[AGT protein co-treated with Phenobarbital] affects the expression of IL6 protein] (PMID 34796763)
- DAPK1 protein affects the reaction [[AGT protein co-treated with Phenobarbital] affects the expression of TNF protein] (PMID 34796763)
- [Diethylnitrosamine co-treated with Phenobarbital] results in decreased expression of AGXT mRNA (PMID 24535843)
- Ketoconazole inhibits the reaction [Phenobarbital results in increased expression of AHR protein] (PMID 17505019)
- NR1I3 protein affects the reaction [Phenobarbital results in increased expression of AHR mRNA] (PMID 19482888)
- NR1I3 protein affects the reaction [Phenobarbital results in decreased expression of AIFM3 mRNA] (PMID 19482888)
- [Diethylnitrosamine co-treated with Phenobarbital] results in increased expression of AIRN mRNA (PMID 24535843)
- [Diethylnitrosamine co-treated with Phenobarbital] results in increased expression of AJUBA mRNA (PMID 24535843)
- NR1I3 protein affects the reaction [Phenobarbital results in increased expression of AJUBA mRNA] (PMID 19482888)
- NR1I3 protein affects the reaction [Phenobarbital results in decreased expression of AK4 mRNA] (PMID 19482888)
- [Diethylnitrosamine co-treated with Phenobarbital] results in increased expression of AKR1B7 mRNA (PMID 24535843)
- [Methionine co-treated with Choline co-treated with Folic Acid co-treated with Betaine co-treated with Vitamin B 12 co-treated with Zinc co-treated with Phenobarbital] results in increased expression of AKR1B7 mRNA (PMID 33549593)
- NR1I3 protein affects the reaction [Phenobarbital results in increased expression of AKR1B7 mRNA] (PMID 19482888)
- NR1I3 protein affects the reaction [Phenobarbital results in increased expression of AKR1C20 mRNA] (PMID 19482888)
- NR1I3 protein affects the reaction [Phenobarbital results in increased expression of AKR1E1 mRNA] (PMID 19482888)
- [Carbon Tetrachloride co-treated with Phenobarbital] results in increased expression of ALB protein (PMID 16233854)
- [Diethylnitrosamine co-treated with Phenobarbital] results in decreased expression of ALDH1B1 mRNA (PMID 24535843)
- NR1I3 protein affects the reaction [Phenobarbital results in decreased expression of ALDH1B1 mRNA] (PMID 19482888)
- [Diethylnitrosamine co-treated with Phenobarbital] results in increased expression of ALDH3A2 mRNA (PMID 24535843)
- NR1I3 protein affects the reaction [Phenobarbital results in increased expression of ALDH3A2 mRNA] (PMID 19482888)
- NR1I3 protein affects the reaction [Phenobarbital results in decreased expression of ALOX5AP mRNA] (PMID 19482888)
- NR1I3 protein affects the reaction [Phenobarbital results in increased expression of ALPL mRNA] (PMID 19482888)
- NR1I3 protein affects the reaction [Phenobarbital results in increased expression of AMBRA1 mRNA] (PMID 19482888)
- NR1I3 protein affects the reaction [Phenobarbital results in decreased expression of AMDHD1 mRNA] (PMID 19482888)
- NR1I3 protein affects the reaction [Phenobarbital results in increased expression of AMDHD2 mRNA] (PMID 19482888)
- NR1I3 protein affects the reaction [Phenobarbital results in increased expression of AMN mRNA] (PMID 19482888)
- NR1I3 protein affects the reaction [Phenobarbital results in decreased expression of ANGPTL6 mRNA] (PMID 19482888)
- NR1I3 protein affects the reaction [Phenobarbital results in decreased expression of ANKRD44 mRNA] (PMID 19482888)
- NR1I3 protein affects the reaction [Phenobarbital results in increased expression of ANLN mRNA] (PMID 19482888)
- NR1I3 protein affects the reaction [Phenobarbital results in increased expression of ANO10 mRNA] (PMID 19482888)
- NR1I3 protein affects the reaction [Phenobarbital results in increased expression of ANPEP mRNA] (PMID 19482888)
- [Diethylnitrosamine co-treated with Phenobarbital] results in increased expression of ANXA2 mRNA (PMID 24535843)
- NR1I3 protein affects the reaction [Phenobarbital results in increased expression of ANXA2 mRNA] (PMID 19482888)
- NR1I3 protein affects the reaction [Phenobarbital results in increased expression of AOX1 mRNA] (PMID 19482888)
- NR1I3 protein affects the reaction [Phenobarbital results in increased expression of AP2B1 mRNA] (PMID 19482888)
- APC protein affects the susceptibility to Phenobarbital (PMID 26838046)
- [Diethylnitrosamine co-treated with Phenobarbital] results in increased expression of APLNR mRNA (PMID 24535843)
- NR1I3 protein affects the reaction [Phenobarbital results in increased expression of APOA4 mRNA] (PMID 19482888)
- NR1I3 protein affects the reaction [Phenobarbital results in decreased expression of APOA5 mRNA] (PMID 19482888)
- NR1I3 protein affects the reaction [Phenobarbital results in increased expression of APRT mRNA] (PMID 19482888)
- NR1I3 protein affects the reaction [Phenobarbital results in decreased expression of AQP1 mRNA] (PMID 19482888)
- [Diethylnitrosamine co-treated with Phenobarbital] results in decreased expression of AQP4 mRNA (PMID 24535843)
- [Diethylnitrosamine co-treated with Phenobarbital] results in increased expression of AQP7 mRNA (PMID 24535843)
- NR1I3 protein affects the reaction [Phenobarbital results in decreased expression of ARFGAP3 mRNA] (PMID 19482888)
- [Diethylnitrosamine co-treated with Phenobarbital] results in increased expression of ARG2 mRNA (PMID 24535843)
- NR1I3 protein affects the reaction [Phenobarbital results in increased expression of ARHGAP11A mRNA] (PMID 19482888)
- NR1I3 protein affects the reaction [Phenobarbital results in increased expression of ARHGAP17 mRNA] (PMID 19482888)
- NR1I3 protein affects the reaction [Phenobarbital results in increased expression of ARHGDIA mRNA] (PMID 19482888)
- NR1I3 protein affects the reaction [Phenobarbital results in decreased expression of ARHGDIB mRNA] (PMID 19482888)
- NR1I3 protein affects the reaction [Phenobarbital results in increased expression of ARHGEF7 mRNA] (PMID 19482888)
- NR1I3 protein affects the reaction [Phenobarbital results in increased expression of ARID5A mRNA] (PMID 19482888)
- NR1I3 protein affects the reaction [Phenobarbital results in decreased expression of ARL3 mRNA] (PMID 19482888)
- NR1I3 protein affects the reaction [Phenobarbital results in increased expression of ARL8A mRNA] (PMID 19482888)
- NR1I3 protein affects the reaction [Phenobarbital results in increased expression of ARMC8 mRNA] (PMID 19482888)
- NR1I3 protein affects the reaction [Phenobarbital results in increased expression of ARPP19 mRNA] (PMID 19482888)
- NR1I3 protein affects the reaction [Phenobarbital results in increased expression of ARRB1 mRNA] (PMID 19482888)
- NR1I3 protein affects the reaction [Phenobarbital results in decreased expression of ARSG mRNA] (PMID 19482888)
- [Diethylnitrosamine co-treated with Phenobarbital] results in decreased expression of AS3MT mRNA (PMID 24535843)
- NR1I3 protein affects the reaction [Phenobarbital results in decreased expression of ASB9 mRNA] (PMID 19482888)
- NR1I3 protein affects the reaction [Phenobarbital results in increased expression of ASF1B mRNA] (PMID 19482888)
- NR1I3 protein affects the reaction [Phenobarbital results in decreased expression of ASIC5 mRNA] (PMID 19482888)
- NR1I3 protein affects the reaction [Phenobarbital results in decreased expression of ASNS mRNA] (PMID 19482888)
- [Diethylnitrosamine co-treated with Phenobarbital] results in decreased expression of ASPG mRNA (PMID 24535843)
- NR1I3 protein affects the reaction [Phenobarbital results in decreased expression of ASPG mRNA] (PMID 19482888)
- [Diethylnitrosamine co-treated with Phenobarbital] results in increased expression of ASPM mRNA (PMID 24535843)
- NR1I3 protein affects the reaction [Phenobarbital results in increased expression of ASPSCR1 mRNA] (PMID 19482888)
- NR1I3 protein affects the reaction [Phenobarbital results in increased expression of ATAD2 mRNA] (PMID 19482888)
- NR1I3 protein affects the reaction [Phenobarbital results in increased expression of ATF3 mRNA] (PMID 19482888)
- NR1I3 protein affects the reaction [Phenobarbital results in increased expression of ATG16L2 mRNA] (PMID 19482888)
- NR1I3 protein affects the reaction [Phenobarbital results in decreased expression of ATOH8 mRNA] (PMID 19482888)
- NR1I3 protein affects the reaction [Phenobarbital results in increased expression of ATP10A mRNA] (PMID 19482888)
- NR1I3 protein affects the reaction [Phenobarbital results in increased expression of ATP2B2 mRNA] (PMID 19482888)
- NR1I3 protein affects the reaction [Phenobarbital results in increased expression of ATP6V0A1 mRNA] (PMID 19482888)
- NR1I3 protein affects the reaction [Phenobarbital results in increased expression of ATP6V0D2 mRNA] (PMID 19482888)
- NR1I3 protein affects the reaction [Phenobarbital results in increased expression of ATP6V0E2 mRNA] (PMID 19482888)
- [Diethylnitrosamine co-treated with Phenobarbital] results in decreased expression of ATRNL1 mRNA (PMID 24535843)
- NR1I3 protein affects the reaction [Phenobarbital results in decreased expression of ATRNL1 mRNA] (PMID 19482888)
- [Diethylnitrosamine co-treated with Phenobarbital] results in increased expression of AURKA mRNA (PMID 24535843)
- NR1I3 protein affects the reaction [Phenobarbital results in increased expression of AURKA mRNA] (PMID 19482888)
- [Diethylnitrosamine co-treated with Phenobarbital] results in increased expression of AVPR1A mRNA (PMID 24535843)
- NR1I3 protein affects the reaction [Phenobarbital results in increased expression of AVPR1A mRNA] (PMID 19482888)
- NR1I3 protein affects the reaction [Phenobarbital results in increased expression of AXIN2 mRNA] (PMID 19482888)
- [Phenobarbital co-treated with Diethylnitrosamine] results in increased expression of AXIN2 mRNA (PMID 33398415)
- [Phenobarbital co-treated with Pregnenolone Carbonitrile co-treated with Diethylnitrosamine] results in increased expression of AXIN2 mRNA (PMID 33398415)
- Phenobarbital inhibits the reaction [Lithium Chloride results in increased expression of AXIN2 mRNA] (PMID 27693619)
- NR1I3 protein affects the reaction [Phenobarbital results in decreased expression of BAAT mRNA] (PMID 19482888)
- NR1I3 protein promotes the reaction [Phenobarbital inhibits the reaction [Lithocholic Acid results in decreased expression of BAAT mRNA]] (PMID 19196849)
- Phenobarbital inhibits the reaction [Lithocholic Acid results in decreased expression of BAAT mRNA] (PMID 19196849)
- [Lithocholic Acid co-treated with Phenobarbital] results in decreased expression of BAK1 protein (PMID 19433268)
- [Lithocholic Acid co-treated with Phenobarbital] results in decreased expression of BAX protein (PMID 19433268)
- [Phenobarbital co-treated with MYC protein] results in increased expression of BAX protein (PMID 9230198)
- Phenobarbital inhibits the reaction [Lithocholic Acid results in increased expression of BAX mRNA] (PMID 19433268)
- Phenobarbital inhibits the reaction [MYC protein results in increased expression of BAX protein] (PMID 10449034)
- NR1I3 protein affects the reaction [Phenobarbital results in increased expression of BCAP29 mRNA] (PMID 19482888)
- Phenobarbital inhibits the reaction [MYC protein results in decreased expression of BCL2 protein] (PMID 10449034)
- Phenobarbital inhibits the reaction [Lithocholic Acid results in increased expression of BCL2L1 mRNA] (PMID 19433268)
- [Diethylnitrosamine co-treated with Phenobarbital] results in decreased expression of BDH2 mRNA (PMID 24535843)
- NR1I3 protein affects the reaction [Phenobarbital results in decreased expression of BDH2 mRNA] (PMID 19482888)
- NR1I3 protein affects the reaction [Phenobarbital results in increased expression of BEX1 mRNA] (PMID 19482888)
- NR1I3 protein affects the reaction [Phenobarbital results in decreased expression of BGN mRNA] (PMID 19482888)
- [Diethylnitrosamine co-treated with Phenobarbital] results in decreased expression of BIK mRNA (PMID 24535843)
- [Diethylnitrosamine co-treated with Phenobarbital] results in increased expression of BIRC5 mRNA (PMID 24535843)
- [Phenobarbital co-treated with Diethylnitrosamine] results in increased expression of BIRC5 mRNA (PMID 33398415)
- [Phenobarbital co-treated with Pregnenolone Carbonitrile co-treated with Diethylnitrosamine] results in increased expression of BIRC5 mRNA (PMID 33398415)
- NR1I3 protein affects the reaction [Phenobarbital results in increased expression of BLNK mRNA] (PMID 19482888)
- [Diethylnitrosamine co-treated with Phenobarbital] results in increased expression of BLVRB mRNA (PMID 24535843)
- NR1I3 protein affects the reaction [Phenobarbital results in increased expression of BLVRB mRNA] (PMID 19482888)
- [Diethylnitrosamine co-treated with Phenobarbital] results in decreased expression of BMP2 mRNA (PMID 24535843)
- [Diethylnitrosamine co-treated with Phenobarbital] results in decreased expression of BMP5 mRNA (PMID 24535843)
- NR1I3 protein affects the reaction [Phenobarbital results in increased expression of BMP8B mRNA] (PMID 19482888)
- NR1I3 protein promotes the reaction [Phenobarbital results in increased expression of BMP8B mRNA] (PMID 19482888)
- NR1I3 protein affects the reaction [Phenobarbital results in decreased expression of BMYC mRNA] (PMID 19482888)
- NR1I3 protein affects the reaction [Phenobarbital results in increased expression of BNC2 mRNA] (PMID 19482888)
- NR1I3 protein affects the reaction [Phenobarbital results in increased expression of BTG2 mRNA] (PMID 19482888)
- [Diethylnitrosamine co-treated with Phenobarbital] results in increased expression of BUB1 mRNA (PMID 24535843)
- NR1I3 protein affects the reaction [Phenobarbital results in increased expression of BUB1 mRNA] (PMID 19482888)
- NR1I3 protein affects the reaction [Phenobarbital results in decreased expression of C1QA mRNA] (PMID 19482888)
- NR1I3 protein affects the reaction [Phenobarbital results in decreased expression of C1QB mRNA] (PMID 19482888)
- NR1I3 protein affects the reaction [Phenobarbital results in decreased expression of C1QC mRNA] (PMID 19482888)
- NR1I3 protein affects the reaction [Phenobarbital results in decreased expression of C8A mRNA] (PMID 19482888)
- NR1I3 protein affects the reaction [Phenobarbital results in decreased expression of C9 mRNA] (PMID 19482888)
- [Diethylnitrosamine co-treated with Phenobarbital] results in decreased expression of CADPS2 mRNA (PMID 24535843)
- NR1I3 protein affects the reaction [Phenobarbital results in decreased expression of CADPS2 mRNA] (PMID 19482888)
- [Diethylnitrosamine co-treated with Phenobarbital] results in increased expression of CALML4 mRNA (PMID 24535843)
- NR1I3 protein affects the reaction [Phenobarbital results in increased expression of CALML4 mRNA] (PMID 19482888)
- NR1I3 protein affects the reaction [Phenobarbital results in decreased expression of CAMKK2 mRNA] (PMID 19482888)
- NR1I3 protein affects the reaction [Phenobarbital results in increased expression of CAP2 mRNA] (PMID 19482888)
- NR1I3 protein affects the reaction [Phenobarbital results in decreased expression of CAR1 mRNA] (PMID 19482888)
- NR1I3 protein affects the reaction [Phenobarbital results in decreased expression of CAR14 mRNA] (PMID 19482888)
- [Diethylnitrosamine co-treated with Phenobarbital] results in increased expression of CAR2 mRNA (PMID 24535843)
- NR1I3 protein affects the reaction [Phenobarbital results in increased expression of CAR2 mRNA] (PMID 19482888)
- NR1I3 protein affects the reaction [Phenobarbital results in increased expression of CAR4 mRNA] (PMID 19482888)
- NR1I3 protein affects the reaction [Phenobarbital results in decreased expression of CAR5A mRNA] (PMID 19482888)
- NR1I3 protein affects the reaction [Phenobarbital results in increased expression of CARD10 mRNA] (PMID 19482888)
- [Diethylnitrosamine co-treated with Phenobarbital] results in increased expression of CASP1 mRNA (PMID 24535843)
- NR1I3 protein affects the reaction [Phenobarbital results in increased expression of CASP1 mRNA] (PMID 19482888)
- NR1I3 protein promotes the reaction [Phenobarbital results in increased expression of CASP1 mRNA] (PMID 19482888)
- [Diethylnitrosamine co-treated with Phenobarbital] results in increased expression of CASP12 mRNA (PMID 24535843)
- NR1I3 protein affects the reaction [Phenobarbital results in increased expression of CASP12 mRNA] (PMID 19482888)
- Phenobarbital inhibits the reaction [Lithocholic Acid results in increased cleavage of CASP3 protein] (PMID 19433268)
- NR1I3 protein affects the reaction [Phenobarbital results in increased expression of CATSPERD mRNA] (PMID 19482888)
- NR1I3 protein affects the reaction [Phenobarbital results in increased expression of CBR1 mRNA] (PMID 19482888)
- NR1I3 protein affects the reaction [Phenobarbital results in increased expression of CBR3 mRNA] (PMID 19482888)
- NR1I3 protein affects the reaction [Phenobarbital results in decreased expression of CBS mRNA] (PMID 19482888)
- [Diethylnitrosamine co-treated with Phenobarbital] results in increased expression of CCDC120 mRNA (PMID 24535843)
- NR1I3 protein affects the reaction [Phenobarbital results in increased expression of CCDC120 mRNA] (PMID 19482888)
- NR1I3 protein affects the reaction [Phenobarbital results in increased expression of CCDC28A mRNA] (PMID 19482888)
- NR1I3 protein affects the reaction [Phenobarbital results in decreased expression of CCL6 mRNA] (PMID 19482888)
- NR1I3 protein affects the reaction [Phenobarbital results in increased expression of CCN1 mRNA] (PMID 19482888)
- [Phenobarbital co-treated with Pregnenolone Carbonitrile co-treated with Diethylnitrosamine] results in increased expression of CCN1 mRNA (PMID 33398415)
- [Diethylnitrosamine co-treated with Phenobarbital] results in increased expression of CCN4 mRNA (PMID 24535843)
- NR1I3 protein promotes the reaction [Phenobarbital results in increased expression of CCN4 mRNA] (PMID 19482888)
- NR1I3 protein affects the reaction [Phenobarbital results in increased expression of CCN5 mRNA] (PMID 19482888)
- NR1I3 protein affects the reaction [Phenobarbital results in increased expression of CCNA2 mRNA] (PMID 19482888)
- [Phenobarbital co-treated with Pregnenolone Carbonitrile] results in increased expression of CCNA2 mRNA (PMID 23626729)
- [Pregnenolone Carbonitrile co-treated with Phenobarbital] results in increased expression of CCNA2 mRNA (PMID 33398415)
